Reaction: UDP + PX2 = Paragloboside + UDP-N-acetyl-D-galactosamine
Not balanced or not checked.
Compounds:
- UDP (MNXM1102130; keggG:G10619)
- PX2 (MNXM168942; keggG:G00889)
- Paragloboside (MNXM729633; keggG:G00050)
- UDP-N-acetyl-D-galactosamine (MNXM730213; keggG:G10611)

The same reaction in each source database:
- KEGG: UDP-N-acetyl-D-galactosamine + Paragloboside <=> UDP + PX2

Names: globotriaosylceramide 3-beta-N-acetylgalactosaminyltransferase
EC numbers: 2.4.1.79 (globotriaosylceramide 3-beta-N-acetylgalactosaminyltransferase)
Source identifiers: KEGG R11378
MetaNetX MNXR114675
